Vam6/Vps39-like protein (gene VPS39, UniProt Q96JC1, HMDBP14485); also called TRAP1-like protein, hVam6p

Organism: Homo sapiens
Specific function: Regulator of TGF-beta/activin signaling, inhibiting SMAD3- and activating SMAD2-dependent transcription. Acts by interfering with SMAD3/SMAD4 complex formation, this would lead to inhibition of SMAD3-dependent transcription and relieve SMAD3 inhibition of SMAD2-dependent promoters, thus increasing SMAD2-dependent transcription. Does not affect TGF-beta-induced SMAD2 or SMAD3 phosphorylation, nor SMAD2/SMAD4 complex formation.Plays a role in vesicle-mediated protein trafficking to lysosomal compartments including the endocytic membrane transport and autophagic pathways. Acts as a component of the putative HOPS endosomal tethering complex which is proposed to be involved in the Rab5-to-Rab7 endosome conversion probably implicating MON1A/B, and via binding SNAREs and SNARE complexes to mediate tethering and docking events during SNARE-mediated membrane fusion. The HOPS complex is proposed to be recruited to Rab7 on the late endosomal membrane and to regulate late endocytic, phagocytic and autophagic traffic towards lysosomes (PubMed:23351085). Involved in homotypic vesicle fusions between late endosomes and in heterotypic fusions between late endosomes and lysosomes (PubMed:11448994, PubMed:23351085, PubMed:23167963). Required for fusion of endosomes and autophagosomes with lysosomes (PubMed:25783203).
Domains: CNH (PF00780), Vps39_1 (PF10366), Vps39_2 (PF10367)

Associated metabolites:
TGF-beta

Pathways:
Salmonella infection (map05132)

Gene Ontology:
Biological process: autophagy; endocytic recycling; intracellular protein transport; endosome to lysosome transport; late endosome to lysosome transport; endosomal vesicle fusion; autophagosome-lysosome fusion
Cellular component: AP-3 adaptor complex; HOPS complex; lysosomal HOPS complex; cytoplasm; membrane; late endosome; late endosome membrane; lysosomal membrane

References:
PMID 15489334, PMID 12168954, PMID 17974005, PMID 17897319, PMID 16572171, PMID 9872452, PMID 12941698, PMID 11448994, PMID 23351085, PMID 23901104, PMID 23167963, PMID 25908847, PMID 25783203, PMID 31806350, PMID 33422265